Candidate Homo sapiens genes, from OCR of the figure and alias matching: CXCL5, CXCR2, CCL2, TAM, CSF1, SAV1, MST1, IL10, CXCL1

Caption: Overview of the Hippo signaling pathway in modifying the anti-neoplastic immune response. The Hippo pathway effectors YAP/TAZ regulate gene targets that direct immune cell function. Cytokines upregulated by YAP including CXCL5 and TNFα recruit myeloid-derived suppressor cells (MSDCs) to the tumour microenvironment while others (CSF1 and CCL2) direct tumour-associated macrophage (TAM) M2 polarization. YAP/TAZ act downstream of Hippo signaling (as well as GPCR signaling) to directly enhance PD-L1 expression and disrupt T cell function through PD-L1/PD-1 binding. Finally, LATS, YAP and TAZ affect the nucleic acid content of extracellular vesicles that modify Toll-like receptor (TLR) signaling, the type 1 interferon (IFN) response and antigen presentation by dendritic cells (DCs). Interactions that have been described in human cells are shown in colour while those that have been demonstrated in murine cell lines are shown in greyscale.
Paper: The Hippo Pathway: Immunity and Cancer. Zaid Taha, et al. Cancers (Basel). 2018 Apr;10(4):94. PMC5923349, F2
Pathway figure: Hippo signaling pathway and the anti-neoplastic immune response
